Curated chemical-gene interactions, Comparative Toxicogenomics Database
Organism: Oryctolagus cuniculus

The compound results in decreased expression of mRNA:
- KLF5, MYH10, PDGFA (PMID 16224062)

The compound results in increased expression of mRNA:
- ACTA2, MYH11 (PMID 16224062)

The compound results in increased expression of protein:
- ACTA2, MYH11 (PMID 16224062)

The compound results in decreased activity of protein:
- TGM1 (PMID 2884032)

Effects on cell and tissue processes:
- the compound results in decreased positive regulation of epithelial cell differentiation, in Trachea, Epithelial Cells, Cells, Cultured (PMID 2884032)

Compound: tamibarotene (MeSH C061133)
